Sestrins
Signalling relations curated in SPIKE. Organism: Homo sapiens.
sestrins, a family of proteins whose expression is modulated by p53, are required for regeneration of Prxs containing Cys-SO(2)H, thus reestablishing the antioxidant firewall. 

Family with members: SESN2, SESN3, SESN1
Upstream: TP53 activates (+) Sestrins by transcription regulation [Budanov 2004, PMID 15105503]